Target: TSPAN12
Organism: Homo sapiens
Identifier: O95859
Protein name: Tetraspanin-12

Regulation collected from pathway and interaction resources:
- ADAM10 (Disintegrin and metalloproteinase domain-containing protein 10) acts on TSPAN12 [CellTalkDB; PMID 19587294]
- APP (Amyloid-beta precursor protein) acts on TSPAN12 [CellTalkDB; PMID 28066176]
- hsa-miR-196b-5p targets the mRNA of TSPAN12 [miRTarBase; PMID 32041891]
- Binding partners, no direction known: RNF152 [HINT, HuRI; PMID 33602225]

Intercellular roles and location: extracellular, intracellular, plasma membrane, plasma membrane transmembrane, receptor, transmembrane